Schematic outline for the proposed use of TrkB ligands as novel therapeutic drugs in depression
Brain-derived Neurotrophic Factor (BDNF)-TrkB Signaling in Inflammation-related Depression and Potential Therapeutic Targets. Ji-chun Zhang, et al. Curr Neuropharmacol. 2016 Oct;14(7):721-731. PMC5050398, Fig. (4)

Schematic outline for the proposed use of TrkB ligands as novel therapeutic drugs in depression. In preclinical studies, inflammation promotes reduced BDNF in the PFC and hippocampus, as well as increased BDNF in the NAc of the brain, resulting in a depression-like phenotype in rodents. From preclinical data, we propose that TrkB agonists and current antidepressants, such as SSRIs and SNRIs could be effective therapeutic drugs for depressed patients with decreased levels of BDNF in the PFC and hippocampus. In contrast, TrkB antagonists confer potential therapeutic benefits for patients with treatment-resistant depression showing increased BDNF levels in the VTA-NAc pathway.

Automatic matches of the figure's words to Homo sapiens gene names (unchecked): BDNF, CFP, NLRP1, NTRK2
